Organism: Saccharomyces cerevisiae S288C
Source: Gene Ontology annotations (SGD)

Targets (18):
- PDS1 (S000002520), securin: target of protein serine/threonine kinase activity, direct assay, PMID 12050115
- SWE1 (S000003723), tyrosine protein kinase SWE1: target of protein serine/threonine kinase activity, direct assay, PMID 16096060
- ASK1 (P35734), Ask1p: target of protein serine/threonine kinase activity, direct assay, PMID 17460120
- HOF1 (S000004635), formin-binding protein HOF1: target of protein serine/threonine kinase activity, direct assay, PMID 21498574
- DNA2 (S000001207), bifunctional ATP-dependent DNA helicase/ssDNA endodeoxyribonuclease DNA2: target of protein serine/threonine kinase activity, mutant phenotype, PMID 21841787
- YTA7 (P40340), chromatin segregase YTA7: target of protein serine/threonine kinase activity, direct assay, during or as part of mitotic S phase, PMID 22156209; target of protein serine/threonine kinase activity, direct assay, during or as part of mitotic G1 phase, PMID 22156209
- IPL1 (S000006130), aurora kinase: target of protein serine/threonine kinase activity, direct assay, PMID 22521784; target of protein serine/threonine kinase activity, mutant phenotype, PMID 22521784
- LIF1 (S000003058), Lif1p: target of protein serine/threonine kinase activity, direct assay, PMID 22563681
- RPO21 (S000002299), DNA-directed RNA polymerase II core subunit RPO21: target of protein serine/threonine kinase activity, direct assay, PMID 22689984
- ECO1 (S000001923), Eco1p: target of protein serine/threonine kinase activity, direct assay, PMID 23314252
- BUD3 (S000000520), Bud3p: target of protein serine/threonine kinase activity, direct assay, PMID 24319056
- SMC4 (S000004076), condensin subunit SMC4: target of protein serine/threonine kinase activity, direct assay, PMID 24319056
- RLF2 (S000006222), Rlf2p: target of protein serine/threonine kinase activity, direct assay, PMID 25602519
- NTH1 (S000002408), alpha,alpha-trehalase NTH1: target of protein serine/threonine kinase activity, direct assay, PMID 27203178
- RAD51 (S000000897), recombinase RAD51: target of protein serine/threonine kinase activity, direct assay, during or as part of G2/M transition of mitotic cell cycle, PMID 32083180
- RAD52 (S000004494), recombinase RAD52: target of protein serine/threonine kinase activity, direct assay, during or as part of G2/M transition of mitotic cell cycle, PMID 32083180
- CDC6 (S000003730), AAA family ATPase CDC6: target of protein serine/threonine kinase activity, direct assay, PMID 8930895; target of protein serine/threonine kinase activity, mutant phenotype, PMID 8930895
- SAC6 (S000002536), fimbrin: target of cyclin-dependent protein serine/threonine kinase activity, direct assay, PMID 27068241

Protein: CDC28
Regulator gene: S000000364, cyclin-dependent serine/threonine-protein kinase CDC28
